propargylamine
organism not stated, Comparative Toxicogenomics Database, MeSH C009054

Propargylamine analog results in decreased activity of protein:
- KDM1A (PMID 20148560)
